Pathway figure: Flavonoid biosynthetic pathway: a schematic representation of part of flavonoid biosynthetic pathway illustrating the biosynthesis of major flavonoid constituents
Paper: Rheum australe, an endangered high-value medicinal herb of North Western Himalayas: a review of its botany, ethnomedical uses, phytochemistry and pharmacology. Shahzad A. Pandith, et al. Phytochem Rev. 2018;17(3):573-609. PMC7088705, F3

Caption: Flavonoid biosynthetic pathway: a schematic representation of part of flavonoid biosynthetic pathway illustrating the biosynthesis of major flavonoid constituents. PAL phenylalanine ammonia lyase, C4H cinnamate 4-hydroxylase, 4CL 4-coumaroyl CoA ligase, ACC acetyl CoA carboxylase, CHS chalcone synthase, CHI chalcone isomerase, F3H flavanone 3-hydroxylase, F3′H flavonoid 3′-hydroxylase, F3′5′H flavonoid 3′5′-hydroxylase, FLS flavonol synthase, GT glucosyltransferase, RT rhamnosyltransferase
